Schematic showing branching in the early steps of the bile acid synthesis pathways
The bile acid synthetic gene 3β-hydroxy-Δ5-C27-steroid oxidoreductase is mutated in progressive intrahepatic cholestasis. Margrit Schwarz, et al. J Clin Invest. 2000 Nov 1;106(9):1175-1184. PMC301421, F1

(a) Schematic showing branching in the early steps of the bile acid synthesis pathways. Individual enzymes and their catalyzed reactions are indicated. (b) The reaction catalyzed by the C27 3β-hydroxysteroid dehydrogenase isolated in this report is shown for the bile acid synthesis pathway involving cholesterol 7α-hydroxylase.

Text mining of the figure suggests these Mus musculus genes: Cyp7b1, Cyp39a1, oh
